DNA-mediated activation of innate immune signaling
The STING pathway and regulation of innate immune signaling in response to DNA pathogens. Hiroki Ishikawa, et al. Cell Mol Life Sci. 2011 Apr;68(7):1157-1165. PMC3056141, Fig. 1

DNA-mediated activation of innate immune signaling. a TLR9-dependent innate immune signaling. TLR9 localizes in the ER and interacts with UNC-93B, which mediates TLR9 translocation. Upon stimulation of DNA-containing CpG motifs (CpG DNA) including viral genome, TLR9 traffics from ER to endosome to contact CpG DNA, and recruits a signaling complex consisting of MyD88, IRAK4, and TRAF6. TRAF6 in turn activates TAK1, and TAK1 subsequently activates MAPK and the IKK complex (IKKα, IKKβ, and IKKγ) to activate NF-κB. NF-κB and MAPK regulates inflammatory cytokines expression. IRAK4 activates TRAF3 and IRAK1, which catalyze IRF7 phosphorylation and induce type I IFNs expression. b Cytosolic DNA-mediated innate immune signaling. Cytosolic AT-rich dsDNA is recognized by RNA PolIII and transcribed into 5′ triphosphate RNA, which activates RIG-I/IPS-1 signaling. IPS1 interacts with FADD/RIP1, which activate NF-κB. IPS-1 also activates TBK1 which phosphorylates IRF-3 and induces type I IFNs expression. AT-rich dsDNA or non-AT-rich dsDNA is recognized by unknown receptor, and activate STING-dependent signaling. STING localizes in the ER with translocon complex (TRAPβ, Sec61), and activate Sec5/TBK1 to induce type I IFNs. STING also activates NF-κB to induce pro-inflammatory cytokines. dsDNA also activates AIM2/ASC/Caspase-1 inflammasome pathway to activate IL-1β

Possible Homo sapiens genes, matched automatically to the figure's text: AIM2, FADD, TRAF3, IL13, TBK1, IRF3
